Pathway figure: TGFB signaling and regulation
Paper: TGF-β in tolerance, development and regulation of immunity. Chris J.C. Johnston, et al. Cell Immunol. 2016 Jan;299:14-22. PMC4711336, Fig. 1
Candidate Homo sapiens genes, from OCR of the figure and alias matching: 100187907, BAMBI, SMAD2, SMAD7

Caption: TGF-β signaling and regulation. (A) Active TGF-β is prevented from binding to receptors due to incorporation with ‘ligand trap proteins’ such as latency-associated peptide (LAP). (B) Binding of TGF-β to the Type II TGF-β receptor leads to phosphorylation of the Type I TGF-β receptor intracellular domain and activation of the Smad signaling pathway, in addition to Smad-independent signaling including MAPK pathways. (C) Decoy receptors such as BAMBI bind TGF-β but prevent downstream signaling. (D) Smad7, an inhibitory Smad, binds to the phosphorylated Type I TGF-β receptor and prevents downstream signaling.
